Enzyme: sn-2 acyl-lipid omega-3 desaturase (ferredoxin)
EC 1.14.19.35
Class: Oxidoreductases > Acting on paired donors, with incorporation or reduction of molecular oxygen > With oxidation of a pair of donors resulting in the reduction of O2 to two molecules of water
Systematic name: (7Z,10Z)-hexadeca-7,10-dienoyl-[glycerolipid],ferredoxin:oxygen oxidoreductase (13,14 cis-dehydrogenating)
Also called: FAD7; FAD8

Reaction
- (1) a (7Z,10Z)-hexadeca-7,10-dienoyl-[glycerolipid] + 2 reduced ferredoxin [iron-sulfur] cluster + O2 + 2 H+ = a (7Z,10Z,13Z)-hexadeca-7,10,13-trienoyl-[glycerolipid] + 2 oxidized ferredoxin [iron-sulfur] cluster + 2 H2O
- (2) a linoleoyl-[glycerolipid] + 2 reduced ferredoxin [iron-sulfur] cluster + O2 + 2 H+ = an alpha-linolenoyl-[glycerolipid] + 2 oxidized ferredoxin [iron-sulfur] cluster + 2 H2O

Substrates
- (7Z,10Z)-hexadeca-7,10-dienoyl-[glycerolipid]; reduced ferredoxin [iron-sulfur] cluster; O2; H+; linoleoyl-[glycerolipid]

Products
- (7Z,10Z,13Z)-hexadeca-7,10,13-trienoyl-[glycerolipid]; oxidized ferredoxin [iron-sulfur] cluster; H2O; alpha-linolenoyl-[glycerolipid]

Comment
- This plastidial enzyme desaturates 16:2 fatty acids attached to the sn-2 position of glycerolipids to 16:3 fatty acids, and converts18:2 to 18:3 in both the sn-1 and sn-2 positions. It acts on all 16:2- or 18:2-containing chloroplast membrane lipids, including phosphatidylglycerol, monogalactosyldiacylglycerol, digalactosyldiaclyglycerol, and sulfoquinovosyldiacylglycerol. The enzyme introduces a cis double bond at a location 3 carbons away from the methyl end of the fatty acid. The distance from the carboxylic acid end of the molecule does not affect the location of the new double bond. cf. EC 1.14.19.25, acyl-lipid omega-3 desaturase (cytochrome b5) and EC 1.14.19.36, sn-1 acyl-lipid omega-3 desaturase (ferredoxin).

Orthologs
- acyl-lipid omega-3 desaturase (FAD3, FAD7, K10257): Arabidopsis FAD3, FAD7, FAD8

History
- EC 1.14.19.35 created 2015

References
- Iba K et al. A gene encoding a chloroplast omega-3 fatty acid desaturase complements alterations in fatty acid desaturation and chloroplast copy number of the fad7 mutant of Arabidopsis thaliana. J Biol Chem 268:24099-105 (1993) PMID:8226956
- McConn M et al. A Mutation at the fad8 Locus of Arabidopsis Identifies a Second Chloroplast [omega]-3 Desaturase. Plant Physiol 106:1609-1614 (1994) PMID:12232435
- Venegas-Caleron M et al. Functional characterization of a plastidial omega-3 desaturase from sunflower (Helianthus annuus) in cyanobacteria. Plant Physiol Biochem 44:517-25 (2006) PMID:17064923
